Pathway: lipoprotein biosynthesis (signal peptide cleavage)
Organism: Mycobacterium tuberculosis (strain CDC 1551 / Oshkosh)

Class: Protein modification

Member: Lipoprotein signal peptidase, gene lspA (MT1591), UniProt P9WK98, EC 3.4.23.36
  Release of signal peptides from bacterial membrane prolipoproteins. Hydrolyzes -Xaa-Yaa-Zaa-|-(S,diacylglyceryl)Cys-, in which Xaa is hydrophobic (preferably Leu), and Yaa (Ala or Ser) and Zaa (Gly or Ala) have small, neutral side chains.
  Location: Cell membrane; Multi-pass membrane protein
  Evidence for the pathway: by sequence model
